mycophenolic acid glucuronide
Homo sapiens, Comparative Toxicogenomics Database, MeSH C113145

Interactions in context:
- 4-cresol inhibits the reaction [[UGT1A9 protein results in increased glucuronidation of Mycophenolic Acid] which results in increased abundance of mycophenolic acid glucuronide] (PMID 31742356)
- [4-cresol inhibits the reaction [[UGT1A9 protein results in increased glucuronidation of Mycophenolic Acid] which results in increased abundance of mycophenolic acid glucuronide]] which results in increased abundance of Mycophenolic Acid (PMID 31742356)
- [UGT1A9 protein results in increased glucuronidation of Mycophenolic Acid] which results in increased abundance of mycophenolic acid glucuronide (PMID 31742356)
